MNXR173772: cyanophycin:L-arginine ligase (ADP-forming)

Reaction: ATP (MNXM3) + [L-Asp(4-L-Arg)]n-L-Asp (MNXM726766) + L-arginine (MNXM739527) = ADP (MNXM40333) + [L-Asp(4-L-Arg)]n+1 (MNXM726272) + phosphate (MNXM9)
Not balanced or not checked.
Compounds:
- ATP (MNXM3; chebi:30616), C10H12N5O13P3, charge -4, SMILES NC1=NC=NC2=C1N=CN2[C@@H]1O[C@H](COP(=O)([O-])OP(=O)([O-])OP(=O)([O-])[O-])[C@@H](O)[C@H]1O
- [L-Asp(4-L-Arg)]n-L-Asp (MNXM726766; seedM:cpd20958)
- L-arginine (MNXM739527; chebi:32682), C6H15N4O2, charge 1, SMILES NC(=[NH2+])NCCC[C@H]([NH3+])C(=O)[O-]
- ADP (MNXM40333; chebi:456216), C10H12N5O10P2, charge -3, SMILES NC1=NC=NC2=C1N=CN2[C@@H]1O[C@H](COP(=O)([O-])OP(=O)([O-])[O-])[C@@H](O)[C@H]1O
- [L-Asp(4-L-Arg)]n+1 (MNXM726272; seedM:cpd20961)
- phosphate (MNXM9; chebi:43474), HO4P, charge -2, SMILES [H]OP(=O)([O-])[O-]
EC numbers: 6.3.2.30 (cyanophycin synthase (L-arginine-adding))

The same reaction in each source database:
- ModelSEED rxn16436 (cyanophycin:L-arginine ligase (ADP-forming); R09593): ATP + L-Arginine + [L-Asp(4-L-Arg)]n-L-Asp = ADP + Phosphate + H+ + [L-Asp(4-L-Arg)]n+1
